Vitamin B6 metabolism in Plasmodium vivax Sal-1
Subsystem of iAM_Pv461, a genome-scale metabolic model of Plasmodium vivax Sal-1. It holds 3 reactions and 2 genes.
The model file names no subsystems; reactions are grouped by the subsystem or pathway that their identifiers have in BiGG, VMH, KEGG or MetaCyc, so a group may be only a fragment of its pathway.

1. Pyridoxamine:oxygen oxidoreductase (deaminating) (PYDXO_1), EC 1.4.3.5
   H2O + O2 + Pyridoxamine <-> Hydrogen peroxide + Ammonium + Pyridoxal  (cytosol)
   Rhea 30776, 30775; KEGG R01710; MetaNetX MNXR103367

2. Pyridoxal dehydrogenase (PYDXDH), EC 1.2.3.8
   H2O + O2 + Pyridoxal <-> 4-Pyridoxate + Hydrogen peroxide  (cytosol)
   Genes: PVX_115190 or PVX_085995
   MetaNetX MNXR103360

3. Pyridoxine:NADP+ 4-oxidoreductase (PYDXOR), EC 1.1.1.65
   H+ + NADPH + Pyridoxal <-> NADP+ + Pyridoxine  (cytosol)
   Rhea 16132, 16129; KEGG R01708; MetaNetX MNXR103366